Reaction: L-homocysteine hydrogen-sulfide-lyase
KEGG reaction R08633

Equation
L-Homocysteine <=> Hydrogen sulfide + 2-Aminobut-2-enoate

Compounds
- L-Homocysteine (C00155, C4H9NO2S)
- Hydrogen sulfide (C00283, H2S)
- 2-Aminobut-2-enoate (C17234, C4H7NO2)

Substrate-product pairs
- L-Homocysteine / 2-Aminobut-2-enoate (RC02310)
- L-Homocysteine / Hydrogen sulfide (RC02814)

Enzymes
- homocysteine desulfhydrase (EC 4.4.1.2)

Comment
- a part of multi-step reaction (R01283, R08633+R08637)
- subsequently R08637

Cross-references
- RHEA: 43015
